MNXR204367: reaction in the MetaNetX namespace

Reaction: butanoyl-CoA (MNXM1104300) + (S)-carnitine (MNXM1105736) = O-butanoyl-(R)-carnitine (MNXM65151) + CoA (MNXM727276)
Mass and charge balanced.
Compounds:
- butanoyl-CoA (MNXM1104300; chebi:57371), C25H38N7O17P3S, charge -4, SMILES CCCC(=O)SCCNC(=O)CCNC(=O)[C@H](O)C(C)(C)COP(=O)([O-])OP(=O)([O-])OC[C@H]1O[C@@H](N2C=NC3=C2N=CN=C3N)[C@H](O)[C@@H]1OP(=O)([O-])[O-]
- (S)-carnitine (MNXM1105736; chebi:11060), C7H15NO3, charge 0, SMILES C[N+](C)(C)C[C@@H](O)CC(=O)[O-]
- O-butanoyl-(R)-carnitine (MNXM65151; chebi:21949), C11H21NO4, charge 0, SMILES CCCC(=O)O[C@H](CC(=O)[O-])C[N+](C)(C)C
- CoA (MNXM727276; chebi:57287), C21H32N7O16P3S, charge -4, SMILES CC(C)(COP(=O)([O-])OP(=O)([O-])OC[C@H]1O[C@@H](N2C=NC3=C2N=CN=C3N)[C@H](O)[C@@H]1OP(=O)([O-])[O-])[C@@H](O)C(=O)NCCC(=O)NCCS

The same reaction in each source database:
- VMH C40CPT1: L-Carnitine + Butanoyl-CoA => Coenzyme A + butyryl carnitine
- VMH C4CRNCPT2: Coenzyme A + butyryl carnitine => Butanoyl-CoA + L-Carnitine
- VMH C4x: L-Carnitine + Butanoyl-CoA => Coenzyme A + butyryl carnitine
